CTP biosynthesis via de novo pathway in Streptococcus equi subsp. zooepidemicus (strain H70)

Class: Pyrimidine metabolism

Sub-pathway: CTP from UDP
Step 2 of 2: CTP synthase, gene pyrG (SZO_02530), UniProt C0MFQ9, EC 6.3.4.2
  UTP + L-glutamine + ATP + H2O = CTP + L-glutamate + ADP + phosphate + 2 H(+) [RHEA:26426]
  L-glutamine + H2O = L-glutamate + NH4(+) [RHEA:15889]
  UTP + NH4(+) + ATP = CTP + ADP + phosphate + 2 H(+) [RHEA:16597]
  Regulation: Allosterically activated by GTP, when glutamine is the substrate; GTP has no effect on the reaction when ammonia is the substrate. The allosteric effector GTP functions by stabilizing the protein conformation that binds the tetrahedral intermediate(s) formed during glutamine hydrolysis. Inhibited by the product CTP, via allosteric rather than competitive inhibition.
  Evidence for the pathway: by sequence model
